SB939 compound
Homo sapiens, Comparative Toxicogenomics Database, MeSH C557525

SB939 compound results in decreased expression of mRNA:
- AP5S1, RWDD3 (PMID 33770205)

SB939 compound results in increased expression of mRNA:
- BMF, TNFRSF19 (PMID 33770205)

SB939 compound results in increased expression of protein:
- CDKN1A (PMID 21634430)

Effects on cell and tissue processes:
- SB939 compound results in decreased cell population proliferation, in Colon, Cell Line, Tumor (PMID 21634430)
- SB939 compound results in decreased cell population proliferation, in HCT116 Cells (PMID 21634430)
- SB939 compound results in decreased cell population proliferation, in Ovary, Cell Line, Tumor (PMID 21634430)
- SB939 compound results in decreased cell population proliferation, in Prostate, Cell Line, Tumor (PMID 21634430)
- SB939 compound results in decreased cell population proliferation, in B-Lymphocytes, Cell Line, Tumor (PMID 21634430)
- SB939 compound results in decreased cell population proliferation, in Monocytes, Cell Line, Tumor (PMID 21634430)
- SB939 compound results in decreased histone deacetylase activity, in Spleen, Cell Line (PMID 33770205)
- SB939 compound results in increased histone H3 acetylation, in Colon, Cell Line, Tumor (PMID 21634430)
- SB939 compound results in increased histone H3 acetylation, in HCT116 Cells (PMID 21634430)
